1-Hydroxy-2-methyl-2-butenyl 4-diphosphate (cpd08615) in ModelSEED biochemistry

formula C5H9O8P2, charge -3, mass 260.0; SMILES C/C(=C\COP(=O)([O-])OP(=O)([O-])[O-])CO; InChIKey MDSIZRKJVDMQOQ-GORDUTHDSA-K

Synonyms: (2E)-4-hydroxy-3-methylbut-2-enyl diphosphate; (2E)-4-hydroxy-3-methylbut-2-enyl diphosphate trianion; (2E)-4-hydroxy-3-methylbut-2-enyl pyrophosphate(3-); (E)-4-hydroxy-3-methylbut 2-en-1-yl diphosphate; (E)-4-hydroxy-3-methylbut-2-en-1-yl diphosphate; (E)-4-Hydroxy-3-methyl-but-2-enyl diphosphate; (E)-4-Hydroxy-3-methylbut-2-en-1-yl diphosphate; (E)-4-hydroxy-3-methyl-but-2-enyl pyrophosphate

KEGG C11811; MetaCyc HYDROXY-METHYL-BUTENYL-DIP; ChEBI 128753; BiGG h2mb4p

Formed in:
- NADH + 2-C-methyl-D-erythritol2-4-cyclodiphosphate => H2O + NAD + 1-Hydroxy-2-methyl-2-butenyl 4-diphosphate (rxn05293)
- 2-C-methyl-D-erythritol2-4-cyclodiphosphate + Protein dithiol <=> H2O + H+ + 1-Hydroxy-2-methyl-2-butenyl 4-diphosphate + Protein disulfide (rxn06991, EC 1.17.4.3)
- H+ + 2-C-methyl-D-erythritol2-4-cyclodiphosphate => H2O + 1-Hydroxy-2-methyl-2-butenyl 4-diphosphate (rxn10092)
- H+ + 2-C-methyl-D-erythritol2-4-cyclodiphosphate + 2 Reducedferredoxin <=> H2O + 1-Hydroxy-2-methyl-2-butenyl 4-diphosphate + 2 Oxidizedferredoxin (rxn14070, EC 1.17.7.1)
- H2O + Isopentenyldiphosphate + NAD-P-OR-NOP <=> H+ + 1-Hydroxy-2-methyl-2-butenyl 4-diphosphate + NADH-P-OR-NOP (rxn19954, EC 1.17.1.2)
- H2O + DMAPP + NAD-P-OR-NOP <=> H+ + 1-Hydroxy-2-methyl-2-butenyl 4-diphosphate + NADH-P-OR-NOP (rxn26478, EC 1.17.1.2)
- NAD + Isopentenyldiphosphate => NADH + 1-Hydroxy-2-methyl-2-butenyl 4-diphosphate (rxn30714)
- NADP + Isopentenyldiphosphate => NADPH + 1-Hydroxy-2-methyl-2-butenyl 4-diphosphate (rxn30715)
- NAD + DMAPP => NADH + 1-Hydroxy-2-methyl-2-butenyl 4-diphosphate (rxn30993)
- NADP + DMAPP => NADPH + 1-Hydroxy-2-methyl-2-butenyl 4-diphosphate (rxn30994)
- 5 H+ + 5 2-C-methyl-D-erythritol2-4-cyclodiphosphate + 2 Reducedferredoxin <=> 5 H2O + 5 1-Hydroxy-2-methyl-2-butenyl 4-diphosphate + 2 Oxidizedferredoxin (rxn31548)
- 2 H+ + 2-C-methyl-D-erythritol2-4-cyclodiphosphate + ProThio <=> H2O + 1-Hydroxy-2-methyl-2-butenyl 4-diphosphate + ProDS (rxn34021, EC 1.17.4.3)
- H2O + Isopentenyldiphosphate + 2 Oxidized-ferredoxins <=> 2 H+ + 1-Hydroxy-2-methyl-2-butenyl 4-diphosphate + 2 Reduced-ferredoxins (rxn41546, EC 1.17.7.4)
- H2O + DMAPP + 2 Oxidized-ferredoxins <=> 2 H+ + 1-Hydroxy-2-methyl-2-butenyl 4-diphosphate + 2 Reduced-ferredoxins (rxn46587)
- H2O + Isopentenyldiphosphate + 2 oxidized [2Fe-2S]-[ferredoxin] <=> 2 H+ + 1-Hydroxy-2-methyl-2-butenyl 4-diphosphate + 2 reduced [2Fe-2S]-[ferredoxin] (rxn49628)
- H2O + DMAPP + 2 oxidized [2Fe-2S]-[ferredoxin] <=> 2 H+ + 1-Hydroxy-2-methyl-2-butenyl 4-diphosphate + 2 reduced [2Fe-2S]-[ferredoxin] (rxn49645)
Consumed in:
- NADPH + H+ + 1-Hydroxy-2-methyl-2-butenyl 4-diphosphate => H2O + NADP + Isopentenyldiphosphate (rxn04113, EC 1.17.1.2)
- NADPH + H+ + 1-Hydroxy-2-methyl-2-butenyl 4-diphosphate => H2O + NADP + DMAPP (rxn04996, EC 1.17.1.2)
- NADH + H+ + 1-Hydroxy-2-methyl-2-butenyl 4-diphosphate => H2O + NAD + DMAPP (rxn08352, EC 1.17.1.2)
- NADH + H+ + 1-Hydroxy-2-methyl-2-butenyl 4-diphosphate => H2O + NAD + Isopentenyldiphosphate (rxn08756, EC 1.17.1.2)
- H2O + 1-Hydroxy-2-methyl-2-butenyl 4-diphosphate + 2 Oxidized-ferredoxins <=> H+ + 2-C-methyl-D-erythritol2-4-cyclodiphosphate + 2 Reduced-ferredoxins (rxn26477, EC 1.17.7.1)
- H2O + 1-Hydroxy-2-methyl-2-butenyl 4-diphosphate + Oxidized-flavodoxins <=> H+ + 2-C-methyl-D-erythritol2-4-cyclodiphosphate + Reduced-flavodoxins (rxn43581, EC 1.17.7.3)
- H2O + 1-Hydroxy-2-methyl-2-butenyl 4-diphosphate + 2 oxidized [2Fe-2S]-[ferredoxin] <=> H+ + 2-C-methyl-D-erythritol2-4-cyclodiphosphate + 2 reduced [2Fe-2S]-[ferredoxin] (rxn49746)
- H2O + 2 H+ + 1-Hydroxy-2-methyl-2-butenyl 4-diphosphate + Oxidized flavodoxin <=> 2-C-methyl-D-erythritol2-4-cyclodiphosphate + Reduced flavodoxin (rxn51757)